Ortholog: XRE family transcriptional regulator, fatty acid utilization regulator
KEGG ortholog K21686
Symbol: prpR

Functional classification
- KEGG Orthology (KO) > Brite Hierarchies > Protein families: genetic information processing > Transcription factors
- Transcription factors > Prokaryotic type > Helix-turn-helix > XRE family

Genes in model organisms
- Mycobacterium tuberculosis H37Rv: Rv1129c

Cross-references
- COG: COG1396 COG3800

References
- Masiewicz P et al. A novel role of the PrpR as a transcription factor involved in the regulation of methylcitrate pathway in Mycobacterium tuberculosis. PLoS One 7:e43651 (2012) doi:10.1371/journal.pone.0043651
- Masiewicz P et al. Propionate represses the dnaA gene via the methylcitrate pathway-regulating transcription factor, PrpR, in Mycobacterium tuberculosis. Antonie Van Leeuwenhoek 105:951-9 (2014) doi:10.1007/s10482-014-0153-0
